Pathway: pyruvate fermentation to lactate
Organism: Danio rerio (Zebrafish) (Brachydanio rerio)

Class: Fermentation

Sub-pathway: (S)-lactate from pyruvate
Step 1 of 1: L-lactate dehydrogenase A chain, gene ldha, UniProt Q9PVK5, EC 1.1.1.27
  (S)-lactate + NAD(+) <=> pyruvate + NADH + H(+) [RHEA:23444]
  Location: Cytoplasm
  Function: Interconverts simultaneously and stereospecifically pyruvate and lactate with concomitant interconversion of NADH and NAD(+).
  Evidence for the pathway: by similarity
Step 1 of 1: L-lactate dehydrogenase B-A chain, gene ldhba, UniProt Q9PVK4, EC 1.1.1.27
  (S)-lactate + NAD(+) = pyruvate + NADH + H(+) [RHEA:23444]
  Location: Cytoplasm
Step 1 of 1: L-lactate dehydrogenase B-B chain, gene ldhbb, UniProt Q6DGK2, EC 1.1.1.27
  (S)-lactate + NAD(+) = pyruvate + NADH + H(+) [RHEA:23444]
  Location: Cytoplasm
  Evidence for the pathway: by similarity
